Ca14 (MGI:MGI:1344341)
Organism: Mus musculus
Type: Gene Ontology causal activity model

Annotated activities:
- Ca14 has carbonate dehydratase activity [direct assay, mutant phenotype: PMID 14660577]
- Ca14 acts causally upstream of or within regulation of pH [curator inference: PMID 14660577]
- Ca14 acts causally upstream of or within carbon dioxide transport [curator inference: PMID 14660577]